itaconate biosynthesis II (MetaCyc pathway; reactions matched in BKMS-react)

- aconitate DELTA-isomerase (EC 5.3.3.7): trans-aconitate = cis-aconitate
   note: delta2-delta3-allylic rearrangement, not cis-trans interconversion; natural substrates
   ids: KEGG R02244; MetaCyc ACONITATE-DELTA-ISOMERASE-RXN; SABIO-RK 2214; BRENDA BR5
- trans-aconitate decarboxylase (EC 4.1.1.113): trans-aconitate = itaconate + CO2
   note: natural substrates
   ids: MetaCyc RXN-19902; BRENDA BR52552
- no enzyme assigned: cis-aconitate = cis-aconitate
   note: natural substrates
   ids: MetaCyc TRANS-RXN-375
Gene names in square brackets are Swiss-Prot proteins with that EC number.